Negative modulation of EMT by sirtuins
Sirtuins and Cancer: Role in the Epithelial-Mesenchymal Transition. Raffaele Palmirotta, et al. Oxid Med Cell Longev. 2016;2016:3031459. PMC4917709, F2

Negative modulation of EMT by sirtuins. SIRT1 can inhibit the TGF-β signaling pathway by deacetylating Smad4. This leads to decreased MMP7 transcription and expression, with consequent reduced E-cadherin degradation. Being bound to E-cadherin, β-catenin cannot shuttle to the nucleus, with subsequent lack of its prosurvival, EMT-inducing effects. Similarly, SIRT2 downregulates β-catenin, while promoting the expression of E-cadherin. By inhibiting the mitochondrial glutamine metabolism, SIRT4 suppresses EMT.

Possible Homo sapiens genes, matched automatically to the figure's text: CDH1, SMAD4, CTNNB1, SIRT2, SIRT4, MMP7
Possible Mus musculus genes, matched automatically to the figure's text: Cdh1, Smad4, Ctnnb1, Sirt2, Sirt4, Mmp7
